PML1 (SGD:S000004006)
GO-CAM causal activity model. Organism: Saccharomyces cerevisiae S288C.

Annotated activities:
- PML1 acts in maintenance of RNA location [mutant phenotype: PMID 16162818]
- PML1 acts in mRNA splicing, via spliceosome [direct assay: PMID 15565172]
- PML1 has no recorded molecular function [no data found: GO_REF:0000015]
- PML1 acts in mRNA export from nucleus [mutant phenotype: PMID 15565172]
Other statements:
- PML1 (located in cytoplasm) [high throughput direct assay: PMID 14562095]
- PML1 (located in nucleus) [high throughput direct assay: PMID 14562095]
- PML1 (part of RES complex) [direct assay: PMID 15565172]